RHEA:28486: Fe(2+)(in) = Fe(2+)(out)

Left side:
- Fe(2+) [iron(2+)] (inside): CHEBI:29033; formula Fe, charge 2; SMILES [Fe+2]
Right side:
- Fe(2+) [iron(2+)] (outside): CHEBI:29033; formula Fe, charge 2; SMILES [Fe+2]
Reaction SMILES (left to right): [Fe+2]>>[Fe+2]
Status: approved, transport across a membrane, chemically balanced.
Cross-references: Reactome R-HSA-1362417.2; Reactome R-HSA-442368.4; Reactome R-HSA-904830.3; Reactome R-HSA-917936.2; Reactome R-HSA-9911598.1; EcoCyc TRANS-RXN-8; MetaCyc TRANS-RXN-8

Enzymes curated in Swiss-Prot (89 proteins, 51 organisms):
- Acanthamoeba castellanii (strain ATCC 30010 / Neff): VIT, Vacuolar iron transporter (L8GFE0; physiological direction left-to-right; experimental; PMID:35533729)
- Arabidopsis thaliana (Mouse-ear cress): VTL1, Vacuolar iron transporter homolog 1 (Q9LPU9; physiological direction left-to-right; experimental; PMID:25360591); VTL5, Vacuolar iron transporter homolog 2.1 (Q9LSF6; physiological direction left-to-right; experimental; PMID:25360591); At3g43660, Vacuolar iron transporter homolog 4 (Q9M2C0; physiological direction left-to-right; by similarity); At3g43630, Vacuolar iron transporter homolog 3 (Q9M2C3; physiological direction left-to-right; by similarity); VTL2, Vacuolar iron transporter homolog 2 (Q9SRD3; physiological direction left-to-right; experimental; PMID:25360591); VIT1, Vacuolar iron transporter 1 (Q9ZUA5; physiological direction left-to-right; experimental; PMID:17082420)
- Centaurea cyanus (Garden cornflower) (Centaurea segetum): VIT, Vacuolar iron transporter (W8VRG3; physiological direction left-to-right; experimental; PMID:23838627)
- Danio rerio (Zebrafish) (Brachydanio rerio): slc25a37, Mitoferrin-1 (Q287T7; experimental; PMID:16511496); slc25a28, Mitoferrin-2 (Q7T292; curator inference; PMID:16511496); slc40a1, Solute carrier family 40 member 1 (Q9I9R3; physiological direction left-to-right; experimental; PMID:10693807)
- Dictyostelium discoideum (Social amoeba): nramp2, Natural resistance-associated macrophage protein 2 homolog (Q553K4; experimental; PMID:26208637); nramp1, Metal transporter nramp1 homolog (Q869V1; experimental; PMID:26208637)
- Escherichia coli (strain K12): zupT, Zinc transporter ZupT (P0A8H3; experimental; PMID:15716430, PMID:20225068, PMID:34793140); bfr, Bacterioferritin (P0ABD3; by similarity)
- Eucalyptus grandis (Flooded gum): VIT1, Vacuolar iron transporter 1 (P0DO17; physiological direction left-to-right; experimental; PMID:30742036)
- Glycine max (Soybean) (Glycine hispida): VTL1b, VIT-like transporter 1b (I1KR70; physiological direction left-to-right; experimental; PMID:32119117, PMID:32533710); N-21, VIT-like transporter 1a (P16313; physiological direction left-to-right; experimental; PMID:32119117, PMID:32533710)
- Homo sapiens (Human): SLC11A2, Natural resistance-associated macrophage protein 2 (P49281; experimental; PMID:17109629); MCOLN2, Mucolipin-2 (Q8IZK6; by similarity); SLC25A28, Mitoferrin-2 (Q96A46; by similarity); SLC41A2, Solute carrier family 41 member 2 (Q96JW4; by similarity); MCOLN1, Mucolipin-1 (Q9GZU1; experimental; PMID:18794901); SLC40A1, Ferroportin (Q9NP59; experimental; PMID:15692071, PMID:22178646, PMID:22682227, PMID:24304836, PMID:29237594, PMID:29599243, PMID:30247984); SLC25A37, Mitoferrin-1 (Q9NYZ2; experimental; PMID:35513392)
- Mus musculus (Mouse): Slc11a2, Natural resistance-associated macrophage protein 2 (P49282; by similarity); Slc41a2, Solute carrier family 41 member 2 (Q8BYR8; experimental; PMID:15809054); Mcoln2, Mucolipin-2 (Q8K595; experimental; PMID:18794901); Slc25a28, Mitoferrin-2 (Q8R0Z5; by similarity); Slc25a37, Mitoferrin-1 (Q920G8; experimental; PMID:16511496); Mcoln1, Mucolipin-1 (Q99J21; experimental; PMID:18794901); Slc40a1, Ferroportin (Q9JHI9; experimental; PMID:16054062, PMID:30213870)
- Oryza sativa subsp. japonica (Rice): Os04g0538400, Vacuolar iron transporter homolog 2 (B7F138; physiological direction left-to-right; by similarity); Os11g0161900, Vacuolar iron transporter homolog 4 (Q53PN2; physiological direction left-to-right; by similarity); VIT2, Vacuolar iron transporter 2 (Q6ERE5; physiological direction left-to-right; experimental; PMID:22731699); Os02g0644200, Vacuolar iron transporter homolog 1 (Q6H658; physiological direction left-to-right; by similarity); VIT1, Vacuolar iron transporter 1 (Q6MWE5; physiological direction left-to-right; experimental; PMID:22731699, PMID:32119117); Os04g0686800, Vacuolar iron transporter homolog 5 (Q7XTL7; physiological direction left-to-right; by similarity); Os08g0153300, Vacuolar iron transporter homolog 3 (Q84ZM7; physiological direction left-to-right; by similarity)
- Plasmodium falciparum: CRT, Chloroquine resistance transporter (Q9N623; experimental; PMID:28768767)
- Plasmodium falciparum (isolate 3D7): ZIP1, Zinc transporter ZIP1 (C6KST8; physiological direction right-to-left; experimental; PMID:38163252); FVRT1, Divalent metal transporter 1 (Q8I3M7; by similarity); VIT, Vacuolar iron transporter (Q8I5I0; physiological direction left-to-right; experimental; PMID:26786069); CRT, Chloroquine resistance transporter (Q8IBZ9; by similarity)
- Plasmodium yoelii: FVRT1, Divalent metal transporter 1 (A0A077Y877; experimental; PMID:38049852)
- Populus trichocarpa (Western balsam poplar) (Populus balsamifera subsp. trichocarpa): NRAMP3.2, Metal transporter Nramp3.2 (A0A2K1ZPK4; experimental; PMID:35700212); NRAMP3.1, Metal transporter Nramp3.1 (B9NAE4; experimental; PMID:35700212)
- Pseudomonas aeruginosa (strain ATCC 15692 / DSM 22644 / CIP 104116 / JCM 14847 / LMG 12228 / 1C / PRS 101 / PAO1): ftnA, Bacterial ferritin (Q9HWF9; experimental; PMID:21574546); bfrB, Bacterioferritin BfrB (Q9HY79; experimental; PMID:19575528, PMID:20067302, PMID:25640193, PMID:26368531, PMID:28318006)
- Rattus norvegicus (Rat): Slc11a2, Natural resistance-associated macrophage protein 2 (O54902; experimental; PMID:16091957); Slc25a37, Mitoferrin-1 (Q66H23; by similarity); Slc40a1, Ferroportin (Q923U9; by similarity)
- Saccharomyces cerevisiae (strain ATCC 204508 / S288c) (Baker's yeast): CCC1, Protein CCC1 (P47818; physiological direction left-to-right; experimental; PMID:11390404)
- Toxoplasma gondii (strain ATCC 50861 / VEG): VIT, Vacuolar iron transporter (B9Q1V7; experimental; PMID:37339985)
- Tulipa gesneriana (Garden tulip): VIT1, Vacuolar iron transporter 1 (C4B8E3; physiological direction left-to-right; experimental; PMID:19366427)
- Azotobacter vinelandii: bfr, Bacterioferritin (P22759; by similarity)
- Bos taurus (Bovine): SLC25A37, Mitoferrin-1 (Q3ZBJ8; by similarity)
- Brucella melitensis biotype 1 (strain ATCC 23456 / CCUG 17765 / NCTC 10094 / 16M): bfr, Bacterioferritin (P49944; by similarity)
- Brucella suis biovar 1 (strain 1330): bfr, Bacterioferritin (Q8FW95; by similarity)
- Canis lupus familiaris (Dog) (Canis familiaris): SLC40A1, Ferroportin (E2RFJ3; by similarity)
- Desulfovibrio desulfuricans (strain ATCC 27774 / DSM 6949 / MB): bfr, Bacterioferritin (Q93PP9; by similarity)
- Escherichia coli O6:H1 (strain CFT073 / ATCC 700928 / UPEC): bfr, Bacterioferritin (P0ABD4; by similarity)
- Gallus gallus (Chicken): SLC41A2, Solute carrier family 41 member 2 (Q5ZHX6; by similarity)
- Macaca fascicularis (Crab-eating macaque) (Cynomolgus monkey): SLC41A2, Solute carrier family 41 member 2 (Q4R335; by similarity); MCOLN1, Mucolipin-1 (Q60HE8; by similarity)
- Mycobacterium avium: bfr, Bacterioferritin (P43314; by similarity)
- Mycobacterium bovis (strain ATCC BAA-935 / AF2122/97): bfr, Bacterioferritin (P63698; by similarity)
- Mycobacterium leprae (strain TN): bfr, Bacterioferritin (P43315; by similarity)
- Mycobacterium tuberculosis (strain ATCC 25618 / H37Rv): bfr, Bacterioferritin BfrA (P9WPQ9; by similarity)
- Mycobacterium tuberculosis (strain CDC 1551 / Oshkosh): bfr, Bacterioferritin (P9WPQ8; by similarity)
- Mycolicibacterium paratuberculosis (strain ATCC BAA-968 / K-10) (Mycobacterium paratuberculosis): bfr, Bacterioferritin (P45430; by similarity)
- Neisseria gonorrhoeae: bfrA, Bacterial ferritin (P0A0R2; by similarity)
- Neisseria meningitidis serogroup A / serotype 4A (strain DSM 15465 / Z2491): bfrA, Bacterial ferritin (P56998; by similarity)
- Neisseria meningitidis serogroup B (strain ATCC BAA-335 / MC58): bfrA, Bacterial ferritin (P0A0R1; by similarity)
- Nitrobacter winogradskyi (Nitrobacter agilis): bfr, Bacterioferritin (P13570; by similarity)
- Paramagnetospirillum magnetotacticum (Aquaspirillum magnetotacticum): bfr2, Bacterial ferritin (O50171; by similarity)
- Plasmodium berghei (strain Anka): VIT, Vacuolar iron transporter (A0A509AT60; physiological direction left-to-right; by similarity)
- Plasmodium falciparum (isolate 7G8): CRT, Chloroquine resistance transporter (W7FI62; by similarity)
- Pseudomonas putida (Arthrobacter siderocapsulatus): ftnA, Bacterial ferritin (P77930; by similarity)
- Rhodobacter capsulatus (Rhodopseudomonas capsulata): bfr, Bacterioferritin (Q59738; by similarity)
- Salmonella typhimurium (strain LT2 / SGSC1412 / ATCC 700720): bfr, Bacterioferritin (O68926; by similarity)
- Schizosaccharomyces pombe (strain 972 / ATCC 24843) (Fission yeast): pcl1, Fe(2+)/Mn(2+) transporter pcl1 (Q9P6J2; physiological direction left-to-right; by similarity)
- Serratia marcescens: bfr, Bacterioferritin (O68935; by similarity)
- Streptomyces coelicolor (strain ATCC BAA-471 / A3(2) / M145): bfr, Bacterioferritin (Q9S2N0; by similarity)
- Synechocystis sp. (strain ATCC 27184 / PCC 6803 / Kazusa): bfrA, Bacterial ferritin (P24602; by similarity)
- Trichophyton mentagrophytes (strain ATCC MYA-4681 / CBS 112371) (Arthroderma benhamiae): cccA, Vacuolar iron transporter cccA (D4B5N6; physiological direction left-to-right; by similarity)
- Xenopus laevis (African clawed frog): slc25a28-b, Mitoferrin-2B (Q68F18; by similarity); slc41a2, Solute carrier family 41 member 2 (Q6DFC0; by similarity); slc25a28-a, Mitoferrin-2A (Q6GLJ0; by similarity)

Literature: PMID:15716430, PMID:16054062, PMID:30213870, PMID:20225068
